Pathway figure: Comparison of mitogen‐activated protein kinase (MAPK) signalling between Magnaporthe oryzae MoMps1–MoSwi6 and Saccharomyces cerevisiae Slt2–Swi6
Paper: MoSwi6, an APSES family transcription factor, interacts with MoMps1 and is required for hyphal and conidial morphogenesis, appressorial function and pathogenicity of Magnaporthe oryzae . ZHONGQIANG QI, et al. Mol Plant Pathol. 2012 Sep;13(7):677-689. PMC3355222, F8

Caption: Comparison of mitogen‐activated protein kinase (MAPK) signalling between Magnaporthe oryzae MoMps1–MoSwi6 and Saccharomyces cerevisiae Slt2–Swi6. Schematic illustration of MoSwi6 functioning downstream of MoMps1 to regulate mycelial and conidial morphogenesis, cell wall integrity and virulence in M. oryzae. MoMps1 is thought to interact with MoSwi6, and MoMig1 may also function downstream of MoMps1 independent of MoMps1 (; ) (indicated by the dotted outline). The MoMps1–MoSwi6 pathway mimics the Slt2–Swi6 pathway of S. cerevisiae (; ; ).
